Complex: PPP4C-PPP4R2-PPP4R3B protein phosphatase 4 complex
Organism: Homo sapiens
Complex Portal accession: CPX-1844
Also called: PPP4C-PPP4R2-PPP4R3B PP4 complex

PP2A-type phosphatase implicated in a variety of critical biological processes. Specifically dephosphorylates ATR-mediated gamma-H2AX generated during DNA replication.

Gene Ontology: protein phosphatase 4 complex (GO:0030289); phosphoprotein phosphatase activity (GO:0004721); regulation of double-strand break repair (GO:2000779); chromatin (GO:0000785); manganese ion binding (GO:0030145)

Components:
1. PPP4C (Serine/threonine-protein phosphatase 4 catalytic subunit, UniProt P60510)
2. PPP4R3B (Serine/threonine-protein phosphatase 4 regulatory subunit 3B, UniProt Q5MIZ7)
3. PPP4R2 (Serine/threonine-protein phosphatase 4 regulatory subunit 2, UniProt Q9NY27)

EC: 3.1.3.16
Rhea reactions: RHEA:20629, RHEA:47004
Evidence: physical interaction evidence used in manual assertion (ECO:0000353); intact:EBI-11784874